Ligand: (-)-methadone
Type: synthetic organic

Targets:
δ receptor [OPRD1] (agonist, full agonist; pKi 6.9; human; PMID 9686407)
κ receptor [OPRK1] (agonist, partial agonist; pKi 6.5; human; PMID 9686407)
μ receptor [OPRM1] (agonist, full agonist; pKi 9.2; human; PMID 9686407)